Type: protein family
Organism: Homo sapiens

Targets:
[this protein family] up-regulates the activity of IFNAR (complex) by binding. PMID 11278538
[this protein family] increases the expression of IFITMs (protein family) by transcriptional regulation (indirect). PMID 25599080
[this protein family] increases the expression of MOV10 by transcriptional regulation (indirect). PMID 32496609
[this protein family] increases the expression of NUP98 by transcriptional regulation (indirect). PMID 16036565
[this protein family] increases the expression of RAE1 by transcriptional regulation (indirect). PMID 16036565

Regulator: Interferon-type-I
Identifier: SIGNOR-PF50
Members: IFNA1, IFNA2, IFNA10, IFNA7, IFNA21, IFNA5, IFNA14, IFNA17, IFNB1, IFNW1, IFNA6, IFNA4, IFNA16, IFNA8, IFNK